# hsa-miR-5787

Organism: Homo sapiens
Source: miRTarBase
Content: experimentally tested microRNA to target interactions; genes are those of the organism named

Repressed targets with strong evidence (2):
- ELF5 (E74 like ETS transcription factor 5): Luciferase reporter assay, qRT-PCR, Western blot (site GCAGUUACACUUGCCAGCCC, GCAGUUACACUUGAGGAUAC); PMID 22062548
- TLR4 (toll like receptor 4): ELISA, Immunofluorescence, Luciferase reporter assay, Western blotting (site ACUGACCUGAAAUAACCCAGCCU); PMID 33165670

Weak evidence from HITS-CLIP, PMID 19536157 (6):
- STAC (SH3 and cysteine rich domain)
- ZNF24 (zinc finger protein 24)
- TMEM184A (transmembrane protein 184A)
- MVK (mevalonate kinase)
- GRM1 (glutamate metabotropic receptor 1)
- IL7R (interleukin 7 receptor)

Weak evidence from HITS-CLIP, PMID 23313552 (14):
- PCSK6 (proprotein convertase subtilisin/kexin type 6)
- MNT (MAX network transcriptional repressor)
- MYADM (myeloid associated differentiation marker)
- CRIPT (CXXC repeat containing interactor of PDZ3 domain)
- PCP4L1 (Purkinje cell protein 4 like 1)
- TMEM248 (transmembrane protein 248)
- WDR73 (WD repeat domain 73)
- ADAM17 (ADAM metallopeptidase domain 17)
- ARSK (arylsulfatase family member K)
- NDEL1 (nudE neurodevelopment protein 1 like 1)
- COX6B1 (cytochrome c oxidase subunit 6B1)
- PARD6B (par-6 family cell polarity regulator beta)
- PRKCA (protein kinase C alpha)
- STX4 (syntaxin 4)

Weak evidence from HITS-CLIP, PMID 23824327 (45):
- YES1 (YES proto-oncogene 1, Src family tyrosine kinase)
- ZNF551 (zinc finger protein 551)
- PARP2 (poly(ADP-ribose) polymerase 2)
- MICOS10 (mitochondrial contact site and cristae organizing system subunit 10)
- MSH5 (mutS homolog 5)
- MOB1B (MOB kinase activator 1B)
- PEX2 (peroxisomal biogenesis factor 2)
- PAK4 (p21 (RAC1) activated kinase 4)
- ZNF562 (zinc finger protein 562)
- LLGL1 (LLGL scribble cell polarity complex component 1)
- PRECSIT (p53 regulated carcinoma associated Stat3 activating long intergenic non-protein coding transcript)
- XPNPEP3 (X-prolyl aminopeptidase 3)
- PTDSS2 (phosphatidylserine synthase 2)
- IRAK3 (interleukin 1 receptor associated kinase 3)
- GDE1 (glycerophosphodiester phosphodiesterase 1)
- TBCCD1 (TBCC domain containing 1)
- SUGT1 (SGT1 assembly cochaperone of MIS12 kinetochore complex)
- CEP43 (centrosomal protein 43)
- ZNF284 (zinc finger protein 284)
- SHISA2 (shisa family member 2)
- PTGIS (prostaglandin I2 synthase)
- IBA57 (iron-sulfur cluster assembly factor IBA57)
- SFT2D2 (SFT2 domain containing 2)
- ULBP3 (UL16 binding protein 3)
- TAF1 (TATA-box binding protein associated factor 1)
- C10orf67 (chromosome 10 open reading frame 67)
- MACF1 (microtubule actin crosslinking factor 1)
- MED28 (mediator complex subunit 28)
- POPDC2 (popeye domain cAMP effector 2)
- LACTB (lactamase beta)
- MED17 (mediator complex subunit 17)
- HOOK3 (hook microtubule tethering protein 3)
- RPL37A (ribosomal protein L37a)
- ASB6 (ankyrin repeat and SOCS box containing 6)
- INMT (indolethylamine N-methyltransferase)
- PLIN3 (perilipin 3)
- ELP2 (elongator acetyltransferase complex subunit 2)
- TIAL1 (TIA1 cytotoxic granule associated RNA binding protein like 1)
- ATL3 (atlastin GTPase 3)
- IMP4 (IMP U3 small nucleolar ribonucleoprotein 4)
- RDH10 (retinol dehydrogenase 10)
- CEP57L1 (centrosomal protein 57 like 1)
- PDE6B (phosphodiesterase 6B)
- MAGI3 (membrane associated guanylate kinase, WW and PDZ domain containing 3)
- CEP135 (centrosomal protein 135)

Weak evidence from HITS-CLIP, PMID 27418678 (3):
CEP126, MATCAP1, ZNF774

Weak evidence from HITS-CLIP, PMID 28735896 (1):
- MMP17 (matrix metallopeptidase 17)

Weak evidence from PAR-CLIP, PMID 20371350 (13):
RAP1GAP2, ZNF703, CACNA1C, TAF8, TGOLN2, MKI67, LINC02907, L2HGDH, NF2, NIBAN2, TSKU, UBN2, DMRT2

Weak evidence from PAR-CLIP, PMID 21572407 (2):
SIGLEC9, ARHGDIA

Weak evidence from PAR-CLIP, PMID 22100165 (2):
RGS6, AKAP1

Weak evidence from PAR-CLIP, PMID 22291592 (2):
GJA5, PARVB

Weak evidence from PAR-CLIP, PMID 23446348 (13):
DNAJB9, HECA, KHSRP, LEAP2, RTL8A, SEPTIN14, SLIT1, SYTL3, THOC5, TMEM43, TRAM2, ZCCHC8, ZNF321P

Weak evidence from PAR-CLIP, PMID 23592263 (24):
MEMO1 HIC2 RTBDN CD4 FURIN KDM6B SLC27A1 RNF126 ARL8A KLHDC8A SUPT16H TULP1 TMEM63C SLC35H1 PNMA8B PTEN RAB5B ILK PSMD3 PODXL ADAR CABP4 METTL6 SEC22C

Weak evidence from PAR-CLIP, PMID 24398324 (4):
- KRT8 (keratin 8)
- SLC2A1 (solute carrier family 2 member 1)
- MAPK8IP3 (mitogen-activated protein kinase 8 interacting protein 3)
- ORC4 (origin recognition complex subunit 4)

Weak evidence from PAR-CLIP, PMID 26701625 (44):
ACVRL1 ANKRD13B ARL2 BCL2L1 BCL9L CBX6 CBX8 CDC37 CDK2 CDKN1A CELF1 CENPO CLU CSK DLG5 ECE1 FBXL19 FGF19 FOXJ2 FOXK1 FSCN1 GTF3C1 GUK1 KCNH2 MAP1S
MAP2K7 MLX NCKAP5L NECTIN1 NTSR1 PABPN1 PKM POLR2E PTPA R3HDM4 REXO1 RNF40 SLC25A6 SMCR8 TFAP4 TRAF7 TRIM28 U2AF2 ZC3H7B

Weak evidence from PAR-CLIP, PMID 27292025 (8):
- NEURL1 (neuralized E3 ubiquitin protein ligase 1)
- MDK (midkine)
- H2AC18 (H2A clustered histone 18)
- ITGA3 (integrin subunit alpha 3)
- SLC10A3 (solute carrier family 10 member 3)
- SLC12A7 (solute carrier family 12 member 7)
- NAA10 (N-alpha-acetyltransferase 10, NatA catalytic subunit)
- H2AC19 (H2A clustered histone 19)
